Correlation between characteristics and pharmacological effects of monoterpene glycosides and tannins in Radix Paeoniae Alba
The correlation between characteristics and pharmacological effects of monoterpene glycosides and tannins in Radix Paeoniae Alba. Qitong Zheng, et al. J Pharm Anal. 2026 Mar;16(3). PMC13018857, F4

Total glucosides of paeony (TGP) can inhibit the Janus kinase (JAK)/signal transducer and activator of transcription (STAT) pathway, the metastasis-associated lung adenocarcinoma transcript 1 (MALAT1)/microRNA-876-5p (miR-876-5p)/NLR family pyrin domain containing 3 (NLRP3) pathway, and the cyclic adenosine monophosphate (cAMP)/protein kinase A (PKA)/cAMP response element-binding protein (CREB) pathway, which play crucial roles in the treatment of immune system disorders including oral lichen planus (OLP), psoriasis, diabetic nephropathy, and rheumatoid arthritis. IL-6: interleukin-6; RORγt: retinoic acid receptor-related orphan receptor gamma t; OPF: oxypaeoniflorin; PF: paeoniflorin; AF: albiflorin; BPF: benzoylpaeoniflorin; TNF-α: tumor necrosis factor alpha

Automatic matches of the figure's words to Homo sapiens gene names (unchecked): STAT6, STAT1, STAT3, NLRP3, MALAT1
